MAPK8IP1: pathway-derived functional interactions
Reactome functional interaction network. Organism: Homo sapiens.

- MAPK8IP1 is acted on by [expression control] REST.
- MAPK8IP1 is functionally linked, without direction, to [predicted, same complex, shared input] LRP8.
- MAPK8IP1 is functionally linked, without direction, to [predicted, same complex] MAPK8.
- MAPK8IP1 is functionally linked, without direction, to [same complex, shared input] DAB1, FYN, RELN.
- MAPK8IP1 is functionally linked, without direction, to [same complex] ARHGEF2, MAP2K7, MAP3K11.